Inflammatory Mechanism of Brucella Infection in Placental Trophoblast Cells
Inflammatory Mechanism of Brucella Infection in Placental Trophoblast Cells. Yu Xiao, et al. Int J Mol Sci. 2022 Nov;23(21):13417. PMC9657658, F2

VceC mediates IREα inflammatory responses and apoptosis in cells. ①②: VceC ectopic to rough ER through Brucella T4SS. RER is stimulated by VceC and causes ER stress to increase unfolded products, and prolonged stress leads to UPR, activation of ATF6, PERK and IREα metabolic pathways. ③④: VceC binds to the GRP78 chaperone at the ER to induce the IREα inflammatory pathway. ⑤–⑨: IREα is activated and recruits TRAF2 to the ER membrane and triggers NOD1/2 homo-oligomerization and activation. TRAF2 binds and k63-polyubiquitinates RIP2, both of which are involved in NOD1/2 signaling to mediate the collection of TAK1, ultimately activating NF-κB, thus increasing the levels of inflammatory factors such as IL-6, IL-12p40, and causing the placental occurrence of inflammation. ⑩–⑫: VceC binding to GRP78 affecting the changes of the PERK pathway in host cells is still controversial. ER stress induces another important pathway, the PERK apoptosis pathway, which induces the expression of CHOP by gene Ddit3, which eventually leads to apoptosis.

Automatic matches of the figure's words to Homo sapiens gene names (unchecked): ATF6, TRAF2, NOD2, NOD1
